Characterised fungal biosynthetic genes: panepoxydone (FunBGCs)

Organism: Panus rudis CGMCC 5.34

Genes, in cluster order
- panA (WJQ78187.1; 753 aa, +): phenylalanine ammonia-lyase PanA

References: PMID 37852936